Fut1 (MGI:MGI:109375)
Organism: Mus musculus
Type: Gene Ontology causal activity model

Annotated activities:
- Fut1 has galactoside 2-alpha-L-fucosyltransferase activity [direct assay: PMID 9355741]
- Fut1 acts causally upstream of or within protein O-linked glycosylation via fucose [direct assay: PMID 9355741]